CD2 (CD2 molecule)
Signalling relations curated in SPIKE. Organism: Homo sapiens.

Interacts with: PSTPIP1 (IP) [PMID 9857189, 12530983, 16189514]; CD59 (IP) [PMID 16189514]; CD58 (IP) [PMID 16189514]; CD48 (IP) [PMID 16189514]; LGALS1 (IP) [PMID 16189514]; LCK (IP) [PMID 9677430, 16189514]; CD247 (IP) [PMID 16189514]; CD4 (IP) [PMID 16189514]; GIGYF2 [PMID 16120600]; CD2AP [PMID 9741631]; CD2BP2 (IP) [PMID 9741631, 16189514]; PIK3R1 [PMID 8557753]; SH3KBP1 (IP) [PMID 16189514]; FYN (IP) [PMID 9677430, 16713569]